Pathway figure: RAGE pathway activation and function in chronic kidney disease and COVID-19
Paper: RAGE pathway activation and function in chronic kidney disease and COVID-19. Colleen S. Curran, et al. Front Med (Lausanne). 2022;9:970423. PMC9395689, F3
Possible Homo sapiens genes, matched automatically to the figure's text: RAC1, TRPC6, DIAPH1, NOTCH1
Possible Mus musculus genes, matched automatically to the figure's text: Rac1, Trpc6, Diaph1, Notch1, Csl

Caption: RAGE signaling in podocytes. (1) Exposure of podocytes to either AGE or soluble urokinase plasminogen activator receptor (suPAR) activates the NADPH oxidase 2 (NOX2) and Rac1, which is a component of the NOX2 multiprotein complex. NOX2 generates reactive oxygen species (ROS) that activates Src kinases and induces the production of the calcium channel, TRPC6. Each of these responses can be inhibited by either RAGE antagonists (FPS-ZM1or azeliragon) or by an αVβ3 integrin antagonist (cilengitide, an angiogenesis inhibitor). Changes in TRPC6 activity are associated with podocyte injury. (2) Angiotensin II (Ang II) activation of the Ang II type 2 receptor (AT2R) induces RAGE expression. Ang II also activates AT1R, which transactivates RAGE and induces the common RAGE downstream signal, diaphanous homolog 1 (DIAPH1). In additional cell types, DIAPH1 induces Rac1 activity, suggesting a potential similar function in podocytes. Rac1 activity can damage podocytes and induce foot process effacement. (3) AGE activation of RAGE induces the production of γ-secretase, which cleaves NOTCH1 to form the transcription co-activator, NOTCH1 intracellular domain (NICD1). NICD1 complexed to CBF-1/suppressor of hairless/LAG-1 (CSL) promotes the transcription of the NOTCH ligand, Jagged1. NOTCH1 cell signals in podocytes are associated with injury.
